EC 2.7.7.72: CCA tRNA nucleotidyltransferase (BRENDA) (part 4 of 4)

Protein in Planococcus halocryophilus: A0A1C7DQ98 [Ernst 2018]
Substrates and products in Planococcus halocryophilus: tRNA(Phe) precursor + 2 CTP + ATP -> tRNA(Phe) with a 3' CCA end + 3 diphosphate (substrate is tRNA(Phe) precursor from Saccharomyces cerevisiae) [Ernst 2018]
KM in Planococcus halocryophilus: 0.072 mM for ATP (pH 7.6, 25°C) [Ernst 2018]; 0.843 mM for ATP (pH 7.6, 4°C) [Ernst 2018]
kcat in Planococcus halocryophilus: 0.103 s-1 for ATP (pH 7.6, 4°C) [Ernst 2018]; 0.14 s-1 for ATP (pH 7.6, 25°C) [Ernst 2018]
kcat/KM in Planococcus halocryophilus: 0.122 mM-1 s-1 for ATP (pH 7.6, 4°C) [Ernst 2018]; 1.944 mM-1 s-1 for ATP (pH 7.6, 25°C) [Ernst 2018]
Function in Planococcus halocryophilus: metabolism (comparison of the corresponding enzymes of Exiguobacterium sibiricum that is able to tolerate temperatures of -2.5°C and Planococcus halocryophilus, growing at -15°C, and those of Bacillus subtilis subsp. subtilis and Geobacillus stearothermophilus. The cold-adapted polymerases show a remarkable error rate during CCA synthesis in vitro as well as in vivo. CCA-adding activity at low temperatures is achieved at the expense of structural stability, and results in a reduced polymerization fidelity) [Ernst 2018]
Temperature optimum in Planococcus halocryophilus: 20-30 °C [Ernst 2018]
Thermal stability in Planococcus halocryophilus: 38 °C (melting temperature) [Ernst 2018]
Cloning in Planococcus halocryophilus: expression in Escherichia coli [Ernst 2018]
Names used in Planococcus halocryophilus: BBI08_05760 [Ernst 2018]

Protein in Archaea: studied in [Vörtler 2010]
Natural substrates and products in Archaea: the specific enzyme incorporates only a highly restricted number of nucleotides in a tRNA primer and then stops polymerization at a high efficiency and accuracy. It selects exclusively CTP and ATP for incorporation and discriminates strongly against the other two nucleotide triphosphates. It does not require a nucleic acid template for directing order and nature of nucleotides to be inserted and is highly selective for tRNA-like structures as a polymerization substrate. The enzyme fulfills both functions in maintenance/repair as well as de novo polymerization [Vörtler 2010]
Substrates and products in Archaea: class 1 enzymes recognize and select the correct nucleotides not as pure protein-based enzymes, but as ribonucleoproteins, where the tRNA part is not just a substrate molecule (primer), but is an active part of the nucleotide binding pocket [Vörtler 2010]
Metals and ions in Archaea: Mg2+ (essentially required, two metal ions are coordinated by highly conserved carboxylates and fulfill specific roles in catalyzing the reaction. Metal ion A activates the 3'-hydroxyl group of the primer for a nucleophilic in-line attack on the alpha-phosphate of the incoming NTP, while metal ion B promotes the leaving of the diphosphate group that is released during this reaction) [Vörtler 2010]; Mn2+ cannot substitute for Mg2+ [Vörtler 2010]
Function in Archaea: evolution (with a possible origin of ancient telomerase-like activity, the CCA-adding enzymes obviously emerged twice during evolution, leading to structurally different, but functionally identical enzymes. While the enzyme class 1 is exclusively found in archaea, class 2 tRNA-nucleotidyltransferases are present in eukaryotes and bacteria. Class 1 enzymes have a tRNA-binding body domain consisting of a beta sheet with flanking alpha helices. Head and neck domains form the active site and are also composed of alpha-helical and beta-sheet elements. The chemical mechanism underlying the polymerization appears conserved in all polymerases across the three kingdoms of life) [Vörtler 2010]; malfunction (CCA ends with misincorporated nucleotides are only rarely detected. Only under rather artificial in vitro conditions, e.g. in the presence of Mn2+ ions instead of Mg2+ or deviating NTP concentrations, incorporation of CCC as well as poly(C) tails can be observed) [Vörtler 2010]; class 1 enzymes have a tRNA-binding body domain consisting of a beta sheet with flanking alpha helices. Head and neck domains form the active site and are also composed of alpha-helical and beta-sheet elements, structure-function relationship, overview [Vörtler 2010]; physiological function (tRNA-nucleotidyltransferases are RNA polymerases responsible for the synthesis of the nucleotide triplet CCA at the 3'-terminus of tRNAs. As this CCA end represents an essential functional element for aminoacylation and translation, the CCA-adding enzymes are of vital importance in all organisms. The enzyme fulfills both functions in maintenance/repair as well as de novo polymerization) [Vörtler 2010]
Subunits in Archaea: class 1 enzymes have a tRNA-binding body domain consisting of a beta sheet with flanking alpha helices. Head and neck domains form the active site and are also composed of alpha-helical and beta-sheet elements, structure-function relationship, overview [Vörtler 2010]
Names used in Archaea: CCA-adding enzyme [Vörtler 2010]; class 1 tRNA-nucleotidyltransferase [Vörtler 2010]

Protein in Caldanaerobacter subterraneus subsp. tengcongensis / Deinococcus radiodurans / Halalkalibacterium halodurans: studied in [Vörtler 2010]
Natural substrates and products in Caldanaerobacter subterraneus subsp. tengcongensis / Deinococcus radiodurans / Halalkalibacterium halodurans: the specific enzyme incorporates only a highly restricted number of nucleotides in a tRNA primer and then stops polymerization at a high efficiency and accuracy. It selects exclusively CTP and ATP for incorporation and discriminates strongly against the other two nucleotide triphosphates. It does not require a nucleic acid template for directing order and nature of nucleotides to be inserted and is highly selective for tRNA-like structures as a polymerization substrate. The enzyme fulfills both functions in maintenance/repair as well as de novo polymerization [Vörtler 2010]
Substrates and products in Caldanaerobacter subterraneus subsp. tengcongensis / Deinococcus radiodurans / Halalkalibacterium halodurans: class 2 enzymes select the nucleotides to be incorporated by a true amino acid template that consists of the three highly conserved residues glutamic acid, aspartic acid and arginine (EDxxR). The arginine residue forms hydrogen bonds with ATP (1 bond) and CTP (2 bonds), assisted by aspartate that contributes one hydrogen bond [Vörtler 2010]
Metals and ions in Caldanaerobacter subterraneus subsp. tengcongensis / Deinococcus radiodurans / Halalkalibacterium halodurans: Mg2+ (essentially required, two metal ions are coordinated by highly conserved carboxylates and fulfill specific roles in catalyzing the reaction. Metal ion A activates the 3'-hydroxyl group of the primer for a nucleophilic in-line attack on the alpha-phosphate of the incoming NTP, while metal ion B promotes the leaving of the diphosphate group that is released during this reaction) [Vörtler 2010]; Mn2+ cannot substitute for Mg2+ [Vörtler 2010]
Function in Caldanaerobacter subterraneus subsp. tengcongensis / Deinococcus radiodurans / Halalkalibacterium halodurans: evolution (with a possible origin of ancient telomerase-like activity, the CCA-adding enzymes obviously emerged twice during evolution, leading to structurally different, but functionally identical enzymes. While the enzyme class 1 is exclusively found in archaea, class 2 tRNA-nucleotidyltransferases are present in eukaryotes and bacteria. Class 1 enzymes have a tRNA-binding body domain consisting of a beta sheet with flanking alpha helices. Head and neck domains form the active site and are also composed of alpha-helical and beta-sheet elements. The chemical mechanism underlying the polymerization appears conserved in all polymerases across the three kingdoms of life) [Vörtler 2010]; malfunction (CCA ends with misincorporated nucleotides are only rarely detected. Only under rather artificial in vitro conditions, e.g. in the presence of Mn2+ ions instead of Mg2+ or deviating NTP concentrations, incorporation of CCC as well as poly(C) tails can be observed) [Vörtler 2010]; in class 2 enzymes, only the head domain carries a beta-sheet and forms the nucleotidyltransferase core, while neck, body and tail consist exclusively of alpha helices, giving the enzyme a hook- or seahorse-like overall structure, structure-function relationship, overview [Vörtler 2010]; physiological function (tRNA-nucleotidyltransferases are RNA polymerases responsible for the synthesis of the nucleotide triplet CCA at the 3'-terminus of tRNAs. As this CCA end represents an essential functional element for aminoacylation and translation, the CCA-adding enzymes are of vital importance in all organisms. The enzyme fulfills both functions in maintenance/repair as well as de novo polymerization) [Vörtler 2010]
Subunits in Caldanaerobacter subterraneus subsp. tengcongensis / Deinococcus radiodurans / Halalkalibacterium halodurans: in class 2 enzymes, only the head domain carries a beta-sheet and forms the nucleotidyltransferase core, while neck, body and tail consist exclusively of alpha helices, giving the enzyme a hook- or seahorse-like overall structure, structure-function relationship, overview [Vörtler 2010]
Names used in Caldanaerobacter subterraneus subsp. tengcongensis / Deinococcus radiodurans / Halalkalibacterium halodurans: CCA-adding enzyme [Vörtler 2010]; class 2 tRNA-nucleotidyltransferase [Vörtler 2010]

Protein in Dictyostelium discoideum: DDB_G0293504 (Q54BQ2), DDB_G0271378 (Q55BE1) (DDB_G0293504 (Q54BQ2): isoform Cca2; DDB_G0271378 (Q55BE1): isoform Cca1) [Erber 2020]
Substrates and products in Dictyostelium discoideum: both isoforms Cca1 and Cca2 accept the complete sets of cytosolic and mitochondrial tRNAs at the individual developmental stages. Isoform Cca2 shows efficient binding to the substrates with a Kd of 2.3 microM and 1.7 microM for the in vitro transcript and the in vivo tRNA preparation, respectively. Isoform Cca1 shows almost no binding at any protein concentration [Erber 2020]; tRNA(Leu) precursor + 2 CTP + ATP -> tRNA(Leu) with a 3'CCA end + 3 diphosphate [Erber 2020]; tRNA(Ser) precursor + 2 CTP + ATP -> tRNA(Ser) with a 3'CCA end + 3 diphosphate [Erber 2020]
Expression in Dictyostelium discoideum: expression of isoforms Cca1 and Cca2 is cell-cycle-dependent and inversely regulated. In the unicellular state, Cca1 is highly expressed. After the onset of aggregation, transcription of cca1 is downregulated and raises again when the cells switch from aggregation to mound formation until the final fruiting body is formed. Cca2 exhibits a very low expression in amoeba, is upregulated as the developmental process into the aggregation is started and declines for the rest of the development [Erber 2020]
Localisation in Dictyostelium discoideum: cytosol (even distribution in the cytosol) [Erber 2020]; mitochondrion (both isoforms Cca1 and CCa2 are not specifically enriched in mitochondria) [Erber 2020]
Cloning in Dictyostelium discoideum: codon-optimized expression in Escherichia coli [Erber 2020]
Names used in Dictyostelium discoideum: CCA1 [Erber 2020]; DDB0191978 [Erber 2020]; DDB0216798 [Erber 2020]; polyA_pol domain-containing protein [Erber 2020]

Protein in Arabidopsis thaliana: studied in [Leibovitch 2013]
Substrates and products in Arabidopsis thaliana: a tRNA precursor + 2 CTP + ATP -> a tRNA with a 3'CCA end + 3 diphosphate [Leibovitch 2013]
KM in Arabidopsis thaliana: 0.012 mM for a tRNA precursor (wild-type, pH 9.0, 37°C) [Leibovitch 2013]; 0.012 mM for a tRNA precursor (the mutant with alterations at the extreme C-terminus of the tail domain, pH 9.0, 37°C) [Leibovitch 2013]
Localisation in Arabidopsis thaliana: mitochondrion (the first five amino acids of the N-terminal signal sequence are required for efficient translocation into mitochondria. Variants lacking the first start codon show less mitochondrial import. Mutations in the mature domain reduce the localization tomitochondria and in turn enhance the translocation into chloroplasts) [Leibovitch 2013]
Variants in Arabidopsis thaliana: construction of variants bearing modifications within the body domain and bearing alterations at the extreme C-terminus of the tail domain. Mutations do not alter the overall secondary structure of the proteins to a large extent. Like wild-type, the mutant with alterations at the extreme C-terminus of the tail domain also adds a complete CCA sequence, while the mutant with modifications within the body domain and a double mutant show a complete loss of activity. A variant lacking the C-terminal nine amino acids shows a reduced rate of CCA addition in vitro when compared with the native enzyme or the mutant with alterations at the extreme C-terminus. The first five amino acids of the N-terminal signal sequence are required for efficient translocation into mitochondria. Variants lacking the first start codon show less mitochondrial import. Mutations in the mature domain reduce the localization tomitochondria and in turn enhance the translocation into chloroplasts [Leibovitch 2013]
Cloning in Arabidopsis thaliana: expression in Escherichia coli [Leibovitch 2013]
Names used in Arabidopsis thaliana: tRNA-NT [Leibovitch 2013]

Protein in Trypanosoma brucei brucei: studied in [Shikha 2020]
Function in Trypanosoma brucei brucei: physiological function (knockdown of CAE results in the accumulation of truncated tRNAs, abolishes translation, and inhibits both total and mitochondrial CCA-adding activities. Mitochondrially localized tRNAs are much less affected by the CAE ablation than the other tRNAs. The N-terminal 10 amino acids of CAE are dispensable for its activity and mitochondrial localization and deletion of 10 further amino acids abolishes both. A growth arrest caused by the CAE knockdown is rescued by the expression of the cytosolic isoform of yeast CAE) [Shikha 2020]
Localisation in Trypanosoma brucei brucei: cytosol [Shikha 2020]; mitochondrion (a fraction of CAE is imported into mitochondria) [Shikha 2020]
Names used in Trypanosoma brucei brucei: CaE [Shikha 2020]; Tb927.9.8780 [Shikha 2020]

Names used in unnamed organism: AMP transferase [Best 1971]; Cca1p [Wolfe 1996]; NTR [Raynal 1998]; CCA adding enzyme [Nagaike 2001]; CCA adding enzyme XCCA [Keady 2002]

Protein in Alkalihalobacillus clausii: ABC2069 (Q5WGA1) [Bralley 2009]
Substrates and products in Alkalihalobacillus clausii: ATP + tRNA-C-C -> tRNA-C-C-A + diphosphate [Bralley 2009]
Cloning in Alkalihalobacillus clausii: expressed in Escherichia coli [Bralley 2009]
Names used in Alkalihalobacillus clausii: CCA-adding enzyme [Bralley 2009]; CCA-adding enzyme/poly(A) polymerase [Bralley 2009]

Protein in Saccharolobus solfataricus: studied in [Gruz 2003]
Natural substrates and products in Saccharolobus solfataricus: deoxynucleoside triphosphate + DNAn -> diphosphate + DNAn+1 (the specific recognition of deaminated bases by polymerase PolB1 may represent an initial step in their repair while polymerase PolY1 may be involved in damage tolerance at the replication fork. The deaminated bases can be introduced into DNA enzymatically, since both PolB1 and PolY1 are able to incorporate the aberrant DNA precursors dUTP and dITP) [Gruz 2003]
Substrates and products in Saccharolobus solfataricus: deoxynucleoside triphosphate + DNAn -> diphosphate + DNAn+1 (specifically recognizes the presence of the deaminated bases hypoxanthine and uracil in the template by stalling DNA polymerization 3-4 bases upstream of these lesions and strongly associates with oligonucleotides containing them. PolB1 also stops at 8-oxoguanine and is unable to bypass an abasic site in the template. The deaminated bases can be introduced into DNA enzymatically, since both PolB1 and PolY1 are able to incorporate the aberrant DNA precursors dUTP and dITP) [Gruz 2003]
Cloning in Saccharolobus solfataricus: expression in Escherichia coli [Gruz 2003]

Protein in Saccharomyces cerevisiae ATCC 204508: CCA1 (P21269) [Poehler 2019]
Natural substrates and products in Saccharomyces cerevisiae ATCC 204508: a tRNA precursor + 2 CTP + ATP -> a tRNA with a 3' CCA end + 3 diphosphate [Poehler 2019]
Substrates and products in Saccharomyces cerevisiae ATCC 204508: tRNAHis+G-1 + 2 CTP + ATP -> tRNAHis+G-1 with a 3' CCA end + 3 diphosphate [Poehler 2019]; tRNAHisDELTAG-1 + 2 CTP + ATP -> tRNAHisDELTAG-1 with a 3' CCA end + 3 diphosphate [Poehler 2019]

Protein in Saccharolobus solfataricus P2: studied in [Gruz 2003]
Natural substrates and products in Saccharolobus solfataricus P2: deoxynucleoside triphosphate + DNAn -> diphosphate + DNAn+1 (the specific recognition of deaminated bases by polymerase PolB1 may represent an initial step in their repair while polymerase PolY1 may be involved in damage tolerance at the replication fork. The deaminated bases can be introduced into DNA enzymatically, since both PolB1 and PolY1 are able to incorporate the aberrant DNA precursors dUTP and dITP) [Gruz 2003]
Substrates and products in Saccharolobus solfataricus P2: deoxynucleoside triphosphate + DNAn -> diphosphate + DNAn+1 (specifically recognizes the presence of the deaminated bases hypoxanthine and uracil in the template by stalling DNA polymerization 3-4 bases upstream of these lesions and strongly associates with oligonucleotides containing them. PolB1 also stops at 8-oxoguanine and is unable to bypass an abasic site in the template. The deaminated bases can be introduced into DNA enzymatically, since both PolB1 and PolY1 are able to incorporate the aberrant DNA precursors dUTP and dITP) [Gruz 2003]

Protein in Escherichia coli B / ATCC 11303: studied in [Schofield 1977]
Substrates and products in Escherichia coli B / ATCC 11303: tRNAX1 + ATP + 2 CTP <=> tRNAXCCA + 3 diphosphate (only one protein is responsible for both AMP and CMP incorporation) [Schofield 1977]

Names used in unnamed organism: CCA adding enzyme [Shi 1998, Augustin 2003]; hmtCCase [Augustin 2003]

Protein in Aspergillus sp. / Vibrio sp.: studied in [Franz 2016]
Application in Aspergillus sp. / Vibrio sp.: analysis (a relatively short segment of the coding region for tRNA nucleotidyltransferase has a higher discriminatory potential than most established diagnostic DNA markers. The selected gene region of the tRNA nucleotidyltransferase reveals a seven- to 30fold higher distinction potential between closely related Vibrio or Aspergillus species, respectively. Even in the presence of a 1000fold excess of human genomic DNA, no unspecific amplicons are produced) [Franz 2016]

Protein in Bacillus subtilis 168: cca (P42977) [Ernst 2018]
Substrates and products in Bacillus subtilis 168: tRNA(Phe) precursor + 2 CTP + ATP -> tRNA(Phe) with a 3' CCA end + 3 diphosphate (substrate is tRNA(Phe) precursor from Saccharomyces cerevisiae) [Ernst 2018]

Protein in Exiguobacterium sibiricum DSM 17290: Exig_1782 (B1YHR1) [Ernst 2018]
Substrates and products in Exiguobacterium sibiricum DSM 17290: tRNA(Phe) precursor + 2 CTP + ATP -> tRNA(Phe) with a 3' CCA end + 3 diphosphate (substrate is tRNA(Phe) precursor from Saccharomyces cerevisiae) [Ernst 2018]

Protein in no activity in Saccharomyces cerevisiae: studied in [Goring 2013]

Protein in Thermotoga maritima DSM 3109: TM_0715 (Q9WZH4) [Yamashita 2016]

Protein in Trypanosoma brucei brucei 927/4 GUTat10.1: studied in [Shikha 2020]

Protein in Escherichia coli CA244: studied in [Czech 2020]

References:
[Best 1971] Best, A.N.; Novelli, G.D. Studies with tRNA adenylyl(cytidylyl)transferase from Escherichia coli B. I. Purification and kinetic properties (1971), Arch. Biochem. Biophys., 142, 527-538.
[Schofield 1977] Schofield, P.; Williams, K.R. Purification and some properties of Escherichia coli tRNA nucleotidyltransferase (1977), J. Biol. Chem., 252, 5584-5588.
[Wolfe 1996] Wolfe, C.L.; Hopper, A.K.; Martin, N.C. Mechanisms leading to and the consequences of altering the normal distribution of ATP(CTP):tRNA nucleotidyltransferase in yeast (1996), J. Biol. Chem., 271, 4679-4686.
[Raynal 1998] Raynal, L.C.; Krisch, H.M.; Carpousis, A.J. The Bacillus subtilis nucleotidyltransferase is a tRNA CCA-adding enzyme (1998), J. Bacteriol., 180, 6276-6282.
[Shi 1998] Shi, P.Y.; Maizels, N.; Weiner, A.M. CCA addition by tRNA nucleotidyltransferase: polymerization without translocation? (1998), EMBO J., 17, 3197-3206.
[Nagaike 2001] Nagaike, T.; Suzuki, T.; Tomari, Y.; Takemoto-Hori, C.; Negayama, F.; Watanabe, K.; Ueda, T. Identification and characterization of mammalian mitochondrial tRNA nucleotidyltransferases (2001), J. Biol. Chem., 276, 40041-40049.
[Keady 2002] Keady, B.T.; Attfield, K.R.; Hake, L.E. Differential processing of the Xenopus ATP(CTP):tRNA nucleotidyltransferase mRNA (2002), Biochem. Biophys. Res. Commun., 297, 573-580.
[Augustin 2003] Augustin, M.A.; Reichert, A.S.; Betat, H.; Huber, R.; Morl, M.; Steegborn, C. Crystal structure of the human CCA-adding enzyme: insights into template-independent polymerization (2003), J. Mol. Biol., 328, 985-994.
[Bralley 2009] Bralley, P.; Cozad, M.; Jones, G. Geobacter sulfurreducens contains separate C- and A-adding tRNA nucleotidyltransferases and a poly(A) polymerase (2009), J. Bacteriol., 91, 109-114.
[Vörtler 2010] Vörtler, S.; Mörl, M. tRNA-nucleotidyltransferases: Highly unusual RNA polymerases with vital functions (2010), FEBS Lett., 584, 297-302.
[Gruz 2003] Gruz, P.; Shimizu, M.; Pisani, F.M.; De Felice, M.; Kanke, Y.; Nohmi, T. Processing of DNA lesions by archaeal DNA polymerases from Sulfolobus solfataricus (2003), Nucleic Acids Res., 31, 4024-4030.
[Leibovitch 2013] Leibovitch, M.; Bublak, D.; Hanic-Joyce, P.J.; Tillmann, B.; Flinner, N.; Amsel, D.; Scharf, K.D.; Mirus, O.; Joyce, P.B.; Schleiff, E. The folding capacity of the mature domain of the dual-targeted plant tRNA nucleotidyltransferase influences organelle selection (2013), Biochem. J., 453, 401-412.
[Goring 2013] Goring, M.E.; Leibovitch, M.; Gea-Mallorqui, E.; Karls, S.; Richard, F.; Hanic-Joyce, P.J.; Joyce, P.B. The ability of an arginine to tryptophan substitution in Saccharomyces cerevisiae tRNA nucleotidyltransferase to alleviate a temperature-sensitive phenotype suggests a role for motif C in active site organization (2013), Biochim. Biophys. Acta, 1834, 2097-2106.
[Franz 2016] Franz, P.; Betat, H.; Moerl, M. Genotyping bacterial and fungal pathogens using sequence variation in the gene for the CCA-adding enzyme (2016), BMC Microbiol., 16, 47.
[Yamashita 2016] Yamashita, S.; Tomita, K. Mechanism of 3-matured tRNA discrimination from 3-immature tRNA by class-II CCA-adding enzyme (2016), Structure, 24, 918-925.
[Poehler 2019] Poehler, M.T.; Roach, T.M.; Betat, H.; Jackman, J.E.; Moerl, M. A temporal order in 5'-and 3'-processing of eukaryotic tRNAHis (2019), Int. J. Mol. Sci., 20, 1384 .
[Erber 2020] Erber, L.; Hoffmann, A.; Fallmann, J.; Hagedorn, M.; Hammann, C.; Stadler, P.; Betat, H.; Prohaska, S.; Moerl, M. Unusual occurrence of two bona-fide cca-adding enzymes in Dictyostelium discoideum (2020), Int. J. Mol. Sci., 21, 1-16 .
[Shikha 2020] Shikha, S.; Schneider, A. The single CCA-adding enzyme of T. brucei has distinct functions in the cytosol and in mitochondria (2020), J. Biol. Chem., 295, 6138-6150 .
[Czech 2020] Czech, A. Deep sequencing of tRNAs 3-termini sheds light on CCA-tail integrity and maturation (2020), RNA, 26, 199-208 .
[Ernst 2018] Ernst, F.G.M.; Erber, L.; Sammler, J.; Juehling, F.; Betat, H.; Moerl, M. Cold adaptation of tRNA nucleotidyltransferases A tradeoff in activity, stability and fidelity (2018), RNA Biol., 15, 144-155 .